Enzyme: clavaminate synthase
EC 1.14.11.21
Class: Oxidoreductases > Acting on paired donors, with incorporation or reduction of molecular oxygen > With 2-oxoglutarate as one donor, and incorporation of one atom of oxygen into each donor
Systematic name: deoxyamidinoproclavaminate,2-oxoglutarate:oxygen oxidoreductase (3-hydroxylating)
Also called: clavaminate synthase 2; clavaminic acid synthase

[Reaction]
(1) deoxyamidinoproclavaminate + 2-oxoglutarate + O2 = amidinoproclavaminate + succinate + CO2
(2) proclavaminate + 2-oxoglutarate + O2 = dihydroclavaminate + succinate + CO2 + H2O
(3) dihydroclavaminate + 2-oxoglutarate + O2 = clavaminate + succinate + CO2 + H2O

[Reactions in KEGG]
Deoxyguanidinoproclavaminic acid + 2-Oxoglutarate + Oxygen <=> Guanidinoproclavaminic acid + Succinate + CO2 (R05466)
Proclavaminic acid + Oxygen + 2-Oxoglutarate <=> Dihydroclavaminic acid + CO2 + Succinate + H2O (R05468)
Dihydroclavaminic acid + Oxygen + 2-Oxoglutarate <=> Clavaminic acid + Succinate + CO2 + H2O (R05469)

[Substrates]
deoxyamidinoproclavaminate; 2-oxoglutarate; O2; proclavaminate; dihydroclavaminate

[Products]
amidinoproclavaminate; succinate; CO2; dihydroclavaminate; H2O; clavaminate

[Pathways]
Clavulanic acid biosynthesis (map00331)
Metabolic pathways (map01100)
Biosynthesis of secondary metabolites (map01110)

[Comment]
Contains nonheme iron. Catalyses three separate oxidative reactions in the pathway for the biosythesis of the beta-lactamase inhibitor clavulanate in Streptomyces clavuligerus. The first step (hydroxylation) is separated from the latter two (oxidative cyclization and desaturation) by the action of EC 3.5.3.22, proclavaminate amidinohydrolase. The three reactions are all catalysed at the same nonheme iron site.

[Orthologs]
clavaminate synthase (cs, K12675)

[History]
EC 1.14.11.21 created 2003

[References]
Salowe SP et al. Elucidation of the order of oxidations and identification of an intermediate in the multistep clavaminate synthase reaction. Biochemistry 30:2281-92 (1991) PMID:1998687
Zhou J et al. Substrate binding to the alpha-ketoglutarate-dependent non-heme iron enzyme clavaminate synthase 2: Coupling mechanism of oxidative decarboxylation and hydroxylation. J Am Chem Soc 120:13539-13540 (1998)
Zhang Z et al. Structural origins of the selectivity of the trifunctional oxygenase clavaminic acid synthase. Nat Struct Biol 7:127-33 (2000) PMID:10655615
Zhou J et al. Spectroscopic studies of substrate interactions with clavaminate synthase 2, a multifunctional alpha-KG-dependent non-heme iron enzyme: correlation with mechanisms and reactivities. J Am Chem Soc 123:7388-98 (2001) PMID:11472170
Townsend CA. New reactions in clavulanic acid biosynthesis. Curr Opin Chem Biol 6:583-9 (2002) PMID:12413541
